Participants:
- GDP [GDP(3−)]: CHEBI:58189; formula C10H12N5O11P2, charge -3; SMILES Nc1nc2c(ncn2[C@@H]2O[C@H](COP(=O)([O-])OP(=O)([O-])[O-])[C@@H](O)[C@H]2O)c(=O)[nH]1
- NAD(+) [NAD(1−)]: CHEBI:57540; formula C21H26N7O14P2, charge -1; SMILES NC(=O)c1ccc[n+]([C@@H]2O[C@H](COP(=O)([O-])OP(=O)([O-])OC[C@H]3O[C@@H](n4cnc5c(N)ncnc54)[C@H](O)[C@@H]3O)[C@@H](O)[C@H]2O)c1
- N(2)-(ADP-D-ribosyl)-GDP [N2-(ADP-D-ribosyl)-GDP(5−)]: CHEBI:142713; formula C25H31N10O24P4, charge -5; SMILES Nc1ncnc2c1ncn2[C@@H]1O[C@H](COP(=O)([O-])OP(=O)([O-])OC[C@H]2OC(Nc3nc4c(ncn4[C@@H]4O[C@H](COP(=O)([O-])OP(=O)([O-])[O-])[C@@H](O)[C@H]4O)c(=O)[nH]3)[C@H](O)[C@@H]2O)[C@@H](O)[C@H]1O
- nicotinamide: CHEBI:17154; formula C6H6N2O, charge 0; SMILES NC(=O)c1cccnc1
- H(+) [hydron]: CHEBI:15378; formula H, charge 1; SMILES [H+]
Reaction SMILES (left to right): NC1=NC2=C(N=CN2[C@@H]2O[C@H](COP(=O)([O-])OP(=O)([O-])[O-])[C@@H](O)[C@H]2O)C(=O)N1.NC(=O)C1=CC=C[N+]([C@@H]2O[C@H](COP(=O)([O-])OP(=O)([O-])OC[C@H]3O[C@@H](N4C=NC5=C4N=CN=C5N)[C@H](O)[C@@H]3O)[C@@H](O)[C@H]2O)=C1>>NC1=NC=NC2=C1N=CN2[C@@H]1O[C@H](COP(=O)([O-])OP(=O)([O-])OC[C@H]2OC(NC3=NC4=C(N=CN4[C@@H]4O[C@H](COP(=O)([O-])OP(=O)([O-])[O-])[C@@H](O)[C@H]4O)C(=O)N3)[C@H](O)[C@@H]2O)[C@@H](O)[C@H]1O.NC(=O)C1=CC=CN=C1.[H+]
Status: approved, chemically balanced.

Enzymes curated in Swiss-Prot (1 proteins, 1 organisms):
- Streptomyces coelicolor (strain ATCC BAA-471 / A3(2) / M145): SCO5461, Guanine-specific ADP-ribosyl transferase (Q9L1E4; experimental; PMID:30072382)

Literature: PMID:30072382

These participants make up RHEA:71907: GDP + NAD(+) = N(2)-(ADP-D-ribosyl)-GDP + nicotinamide + H(+)
